# E9PZ16
Organism: Mus musculus

Receptors in cell-cell communication lists:
1. A0A0R4J0I9: listed by OmniPath ligrecextra; PMID 7526899
2. Chrm3 (Muscarinic acetylcholine receptor M3): listed by OmniPath ligrecextra
3. Dag1 (Dystroglycan 1): listed by OmniPath ligrecextra; stimulation; PMID 25646087
4. Itga2 (Integrin alpha-2): listed by OmniPath ligrecextra; stimulation; PMID 15240572
5. Itgb1 (Integrin beta-1): listed by OmniPath ligrecextra; PMID 16713569, 9431988, 24509440
6. Ptprs (Receptor-type tyrosine-protein phosphatase S): listed by OmniPath ligrecextra; stimulation; PMID 11865065
7. Sdc1 (Syndecan-1): listed by OmniPath ligrecextra; PMID 32196115